Pathway figure: Interaction of Neuromelanin with Xenobiotics and Consequences for Neurodegeneration; Promising Experimental Models
Paper: Interaction of Neuromelanin with Xenobiotics and Consequences for Neurodegeneration; Promising Experimental Models. Andrea Capucciati, et al. Antioxidants (Basel). 2021 Jun;10(6):824. PMC8224073, S1

Caption: The hypothesized biosynthetic pathway of NM is schematically shown to proceed through four main phases. In the initial Phase 1, the oxidation products of DA, or the oxidized DA metabolites [], generated by catalytic oxidation mediated by Fe3+, or Cu2+, react with fibrillary seeds of aggregated peptides/proteins (blue) at the exposed side chains of Cys, His and Lys forming melanin (orange)-protein conjugates maintaining the fibrillary core as the only structural element. In Phase 2, the undegradable conjugates are engulfed by the phagophore and isolated from the cytosol through a double lipid membrane (yellow). The autophagic vacuoles fuse with lysosomes (blue circle) in Phase 3, causing interaction between the melanin-protein conjugates with other proteins, enzymes and lipids carried by lysosomes, and are transformed into autolysosomes. The resulting autolysosomes fuses with other vesicles containing lipids that attach to melanin-protein conjugates to form NM. Finally, in Phase 4 these organelles fuse with other autophagic vacuoles containing NM precursors or with mature NM organelles. A more detailed description of the entire process can be found in Zucca et al., 2018 [].
